Organism: Homo sapiens

Regulation collected from pathway and interaction resources:
Signalling regulators without a cited paper, each activates [this gene product]: CDK4, FGR, HCK [Wang]
AR (Androgen receptor) regulates transcription of [this gene product] [HTRIdb; PMID 20610535]
FOXP3 (Forkhead box protein P3) regulates transcription of [this gene product] [HTRIdb; PMID 20554955]
hsa-miR-214 targets the mRNA of [this gene product] [miRTarBase; PMID 22227154, 27129236]
hsa-miR-497 targets the mRNA of [this gene product] [miRTarBase; PMID 37171386]
Gomafu acts on [this gene product] [lncrnadb; PMID 23628989]
Binding partners, no direction known: DEPP1 [HPRD, SPIKE; PMID 16713569]; FUBP3 [HPRD, IntAct, SPIKE; PMID 16713569, 25416956]; HCLS1 [HPRD, SPIKE; PMID 16713569]; HNRNPK [HPRD, HuRI, IntAct, Lit-BM-17, SPIKE; PMID 16189514, 16713569, 25416956, 29892012]; HNRNPLL [HINT, IntAct; PMID 33961781, 34133714, 25416956]; PCBP1 [HPRD, IntAct, Lit-BM-17, SPIKE; PMID 16713569]; PCBP2 [HINT, HPRD, Lit-BM-17, SPIKE; PMID 34133714, 16713569]; PCBP4 [HPRD, SPIKE; PMID 16713569]; PRMT1 [HPRD, SPIKE; PMID 12529443, 16713569]; PSMF1 [HPRD, SPIKE; PMID 16713569]; PTBP1 [HINT, HPRD, IntAct, Lit-BM-17, SPIKE; PMID 34133714, 16713569, 22365833]; PTBP2 [HPRD, Lit-BM-17, SPIKE; PMID 16713569, 22365833]; RBFOX1 [Lit-BM-17, SPIKE; PMID 16713569]; RBFOX2 [HINT, HPRD, IntAct, Lit-BM-17, SPIKE; PMID 30217970, 33961781, 34133714, 16713569, 22365833, 26186194]; RBM14 [HPRD, SPIKE; PMID 16713569]; RBPMS [HINT, HPRD, IntAct, Lit-BM-17, SPIKE; PMID 30217970, 34133714, 16713569, 25416956]; RNF138 [HPRD, SPIKE; PMID 16713569]; SERF2 [HPRD, SPIKE; PMID 16713569]; SNRPA [HINT, IntAct; PMID 34133714, 25416956]; THAP1 [HPRD, SPIKE; PMID 16713569]; USH1C [HPRD, SPIKE; PMID 16713569]

Intercellular roles and location: intracellular

Target: QKI
Identifier: Q96PU8
Protein name: KH domain-containing RNA-binding protein QKI